SHC1: innate immunity interactions
Curated in InnateDB. Organism: Homo sapiens.

- ARHGEF7 interacts with SHC1 (physical association). coimmunoprecipitation, mesangial cell, PMID 18385518
- CSF2RB interacts with SHC1 (physical association). pull down, fibroblast, kidney, PMID 8647804; affinity chromatography technology, PMID 10704825
- EGR1 interacts with SHC1 (physical association; SHC1 dna). chromatin immunoprecipitation array, monocyte, peripheral blood, PMID 19374776
- FGFR2 interacts with SHC1 (physical association). anti tag coimmunoprecipitation, epithelial cell, embryonic kidney cell line, PMID 18840094
- FOXO3 interacts with SHC1 (physical association). coimmunoprecipitation, mesangial cell, PMID 18385518
- GRB2 interacts with SHC1 (physical association). anti tag coimmunoprecipitation, PMID 15688026; pull down, PMID 15688026; anti tag coimmunoprecipitation, PMID 9544989; coimmunoprecipitation, epithelial cell, breast adenocarcinoma cell line, PMID 11782427; coimmunoprecipitation, epithelial cell, embryonic kidney cell line, PMID 16436051; coimmunoprecipitation, epithelial cell, neuroblastoma cell line, PMID 15341520; coimmunoprecipitation, platelet, blood platelet, PMID 10749687; coimmunoprecipitation, B cell, Burkitt lymphoma cell line, PMID 7717978; anti bait coimmunoprecipitation, epithelial cell, embryonic kidney cell line, PMID 11997181; affinity chromatography technology, PMID 10570290; affinity chromatography technology, PMID 11505033; affinity chromatography technology, PMID 8294403; affinity chromatography technology, PMID 10477741; affinity chromatography technology, PMID 9045692; affinity chromatography technology, PMID 8195171; affinity chromatography technology, PMID 10080542; affinity chromatography technology, PMID 12441060; affinity chromatography technology, PMID 11302736; affinity chromatography technology, PMID 11964172; affinity chromatography technology, PMID 7514169; affinity chromatography technology, PMID 8112292; affinity chromatography technology, PMID 12577067; affinity chromatography technology, PMID 8491186; affinity chromatography technology, PMID 8662733; affinity chromatography technology, PMID 8647288; affinity chromatography technology, PMID 9083103; affinity chromatography technology, PMID 9927207; coimmunoprecipitation, PMID 12485888; affinity chromatography technology, PMID 10049786; affinity chromatography technology, PMID 19380743; affinity chromatography technology, PMID 8621719; affinity chromatography technology, PMID 9541596; affinity chromatography technology, PMID 8950973; affinity chromatography technology, PMID 9129019; affinity chromatography technology, PMID 9434624; affinity chromatography technology, PMID 9886492; affinity chromatography technology, PMID 21706016; affinity chromatography technology, PMID 8662998; anti bait coimmunoprecipitation, PMID 23178716
- IRS4 interacts with SHC1 (physical association). coimmunoprecipitation, epithelial cell, embryonic fibroblast cell line, PMID 15316024
- ITGB1 interacts with SHC1 (physical association). coimmunoprecipitation, fibroblast, osteosarcoma cell line, PMID 19889638
- LYN physically interacts with SHC1 (physical interaction). pull down, PMID 7516469; affinity chromatography technology, PMID 7650013
- PIN1 interacts with SHC1 (physical association). coimmunoprecipitation, epithelial cell, prostate adenocarcinoma cell, PMID 20354186
- PRKCD interacts with SHC1 (physical association). anti tag coimmunoprecipitation, fibroblast, kidney, PMID 16963224; affinity chromatography technology, PMID 12024011; affinity chromatography technology, PMID 19380743
- PTK2B interacts with SHC1 (physical association). coimmunoprecipitation, platelet, blood platelet, PMID 10749687
- PTPRE interacts with SHC1 (physical association). coimmunoprecipitation, T cell, T-lymphocyte cell line, PMID 18093973
- Phosphorylation of SHC1 by PRKCD (phosphorylation reaction; PRKCD as enzyme, SHC1 as enzyme target). protein kinase assay, fibroblast, kidney, PMID 16963224
- SHC1 interacts with Cdh2 (physical association). two hybrid, PMID 9153187
- SHC1 interacts with IGF1R (physical association). two hybrid, PMID 15629149; two hybrid, PMID 7559507; coimmunoprecipitation, epithelial cell, breast adenocarcinoma cell line, PMID 14764897; affinity chromatography technology, PMID 16113100; affinity chromatography technology, PMID 14764897; affinity chromatography technology, PMID 24051437
- SHC1 interacts with PTK2 (physical association). coimmunoprecipitation, platelet, blood platelet, PMID 10749687; affinity chromatography technology, PMID 11980671
- SHC1 interacts with Ptpre (physical association). anti tag coimmunoprecipitation, epithelial cell, embryonic kidney cell line, PMID 18093973
- SHC1 physically interacts with Cdh2 (physical interaction). pull down, PMID 10502299
- SHC1 physically interacts with GRB2 (physical interaction). coimmunoprecipitation, B cell, Burkitt lymphoma cell line, PMID 9199344; coimmunoprecipitation, T cell, peripheral blood, PMID 10961885; affinity chromatography technology, PMID 7515480; unspecified method, PMID 8479540; surface plasmon resonance, PMID 8940013; pull down, PMID 15812354; pull down, PMID 7524086; pull down, PMID 9126968; pull down, PMID 8662733; pull down, PMID 7537740; pull down, PMID 8950973; unspecified method, PMID 12898421; unspecified method, PMID 22974441; pull down, PMID 11792427; competition binding, PMID 8084588; coimmunoprecipitation, PMID 15688026; coimmunoprecipitation, PMID 9148935
- SRC interacts with SHC1 (physical association). pull down, epithelial cell, embryonic kidney cell line, PMID 18840094
- TEK interacts with SHC1 (physical association). coimmunoprecipitation, blood vessel endothelial cell, umbilical vein, PMID 14665640